Automatic matches of the figure's words to Homo sapiens gene names (unchecked): CS, FH, H1-7, C3, CR2, COMP
Automatic matches of the figure's words to Mus musculus gene names (unchecked): Cs, cri, fh, fd, H17, Os, cir, C3, ap, Cr2, sal, Comp

Caption: Simplified version of the complement cascade showing initiation on foreign/altered surfaces via the classical (CP), lectin (LP) and alternative (AP) pathways, generation of AP and CP/LP C3 convertases, amplification via the AP, and effector generation mainly via the AP and the terminal pathway. Some components, particularly the natural regulators/inhibitors, are not shown. Major effector functions in both physiological and pathophysiological contexts are listed in green and orange boxes, respectively (a yellow box signifies ambivalent function). Blue arrows represent conversion and/or assembly, green arrows enzymatic cleavage, and black dotted arrows signaling events. The various complement components are colored to signify major target classes as relevant for drug development (see legend). Inhibitors currently listed in the pipelines of pharmaceutical/biotech companies or known to be in clinical development are shown at their respective target, with red symbols to mark the inhibitor type (see legend); numbers refer to the inhibitor list in the upper right corner. Abbreviations: CL-11, collectin 11; CR, complement receptor; CRIg, CR of the immunoglobulin family; FB, factor B; Fcn, ficolins; FD, factor D; FP, properdin (factor P); MAC, membrane attack complex; MASP, MBL-associated serine protease; MBL, mannose-binding lectin.
Paper: New Milestones Ahead in Complement-Targeted Therapy. Daniel Ricklin, et al. Semin Immunol. ;28(3):208-222. PMC5404743, F1
Pathway figure: New Milestones Ahead in Complement-Targeted Therapy
